Clomiphene
Mesocricetus auratus, Comparative Toxicogenomics Database, MeSH D002996

Effects on cell and tissue processes:
- Clomiphene results in decreased viral entry into host cell, in Kidney, Fibroblasts, Cell Line (PMID 29033372)
